Pathway figure: Improving aconitic acid production by engineering CRISPRi system in E
Paper: CRISPR interference-guided modulation of glucose pathways to boost aconitic acid production in Escherichia coli. Qingyang Li, et al. Microb Cell Fact. 2020;19:174. PMC7470443, F1

Caption: Schematic diagram of improving aconitic acid production by engineering CRISPRi system in E. coli. Red dashed cross denotes the target enzymes of CRISPRi system. PTS: phosphotransferase system; EMP: Embden-Meyerhof-Parnas pathway; HMP: hexose monophosphate pathway; ED: Entner–Doudoroff pathway; GAC: glyoxylate cycle; TCA: tricarboxylic acid cycle; G-6-P: glucose-6-phosphate; F-6-P: fructose-6-phosphate; F-1,6-P: fructose-1,6-phosphate; 6-P-G: 6-phosphate-gluconolactone; Ru-5-P: ribulose-5-phosphate; R-5-P: ribose-5-phosphate; X-5-P: xylulose-5-phosphate; E-4-P: erythrose-4-phosphate; S-7-P: sedoheptulose-7-phosphate; KDPG: 2-keto-3-deoxy-6-phosphogluconate; GAP: glyceraldehyde-3-phosphate; DHAP: dihydroxyacetone phosphate; PEP: phosphoenolpyruvate; PYR: pyruvate; OAA: oxaloacetate; glk: glucokinase coding gene; pgi: glucose-6-phosphate isomerase coding gene; pfkA and pfkB: 6-phosphofructokinase coding genes; fbaA and fbaB: fructose-bisphosphate aldolase coding genes; tpiA: triose-phosphate isomerase coding gene; zwf: glucose-6-phosphate dehydrogenase coding gene; pgl: 6-phosphogluconolactonase coding gene; gnd: 6-phosphogluconate dehydrogenase coding gene; rpe: ribulose-phosphate 3-epimerase coding gene; rpiA and rpiB: ribose-5-phosphate isomerase coding genes; tktA and tktB: transketolase coding genes; tal: transaldolase coding gene; edd: 6-phosphogluconate dehydratase coding gene; eda: KDPG aldolase coding gene; pckA: phosphoenolpyruvate carboxykinase coding gene; ppc: phosphoenolpyruvate carboxylase coding gene; pykA and pykF: pyruvate kinase coding genes; ldhA: D-lactate dehydrogenase coding gene; pflB: pyruvate formate-lyase coding gene; poxB: pyruvate oxidase coding gene; pta: phosphate acetyltransferase coding gene; ackA: acetate kinase coding gene; acs: acetyl-CoA synthetase coding gene; fdhF: formate dehydrogenase coding gene; adhE: aldehyde-alcohol dehydrogenase coding gene; aceEF: pyruvate dehydrogenase-complex coding genes; maeA and maeB: pyruvic-malic carboxylase coding genes; gltA: citrate synthase coding gene; acnA and acnB: aconitate hydratase coding genes; icdA: isocitrate dehydrogenase coding gene; sucAB: oxoglutarate dehydrogenase coding genes; sucCD: succinyl-CoA synthetase coding genes; sdhABCD: succinate dehydrogenase coding genes; fumA, fumB, fumC and fumD: fumarate hydratase coding genes; mdh: malate dehydrogenase coding gene; aceA: isocitrate lyase coding gene; aceB: malate synthase coding gene
